Equation: D-maltose(out) + ATP + H2O = D-maltose(in) + ADP + phosphate + H(+)
Left side:
- D-maltose [maltose] (outside): CHEBI:17306; formula C12H22O11, charge 0; SMILES OC[C@H]1O[C@H](O[C@H]2[C@H](O)[C@@H](O)C(O)O[C@@H]2CO)[C@H](O)[C@@H](O)[C@@H]1O
- ATP [ATP(4−)]: CHEBI:30616; formula C10H12N5O13P3, charge -4; SMILES Nc1ncnc2c1ncn2[C@@H]1O[C@H](COP(=O)([O-])OP(=O)([O-])OP(=O)([O-])[O-])[C@@H](O)[C@H]1O
- H2O [water]: CHEBI:15377; formula H2O, charge 0; SMILES O
Right side:
- D-maltose [maltose] (inside): CHEBI:17306; formula C12H22O11, charge 0; SMILES OC[C@H]1O[C@H](O[C@H]2[C@H](O)[C@@H](O)C(O)O[C@@H]2CO)[C@H](O)[C@@H](O)[C@@H]1O
- ADP [ADP(3−)]: CHEBI:456216; formula C10H12N5O10P2, charge -3; SMILES Nc1ncnc2c1ncn2[C@@H]1O[C@H](COP(=O)([O-])OP(=O)([O-])[O-])[C@@H](O)[C@H]1O
- phosphate [hydrogenphosphate]: CHEBI:43474; formula HO4P, charge -2; SMILES O=P([O-])([O-])O
- H(+) [hydron]: CHEBI:15378; formula H, charge 1; SMILES [H+]
Reaction SMILES (left to right): OC[C@H]1O[C@H](O[C@H]2[C@H](O)[C@@H](O)C(O)O[C@@H]2CO)[C@H](O)[C@@H](O)[C@@H]1O.NC1=NC=NC2=C1N=CN2[C@@H]1O[C@H](COP(=O)([O-])OP(=O)([O-])OP(=O)([O-])[O-])[C@@H](O)[C@H]1O.[H]O[H]>>OC[C@H]1O[C@H](O[C@H]2[C@H](O)[C@@H](O)C(O)O[C@@H]2CO)[C@H](O)[C@@H](O)[C@@H]1O.NC1=NC=NC2=C1N=CN2[C@@H]1O[C@H](COP(=O)([O-])OP(=O)([O-])[O-])[C@@H](O)[C@H]1O.O=P([O-])([O-])O.[H+]
Status: approved, transport across a membrane, chemically balanced.

Enzymes curated in Swiss-Prot (32 proteins, 27 organisms):
- Escherichia coli (strain K12): malK (P68187; experimental; PMID:2026607, PMID:2155217); ycjV (P77481; physiological direction left-to-right; experimental; PMID:40721696)
- Aliivibrio fischeri (strain ATCC 700601 / ES114) (Vibrio fischeri): malK (Q5DZC6; by sequence model)
- Escherichia coli (strain UTI89 / UPEC): malK (Q1R3Q1; by sequence model); ycjV (Q1RC47; physiological direction left-to-right; by similarity)
- Escherichia coli O157:H7: malK (P68188; by sequence model); ycjV (Q8X8K4; physiological direction left-to-right; by similarity)
- Escherichia coli O6:H1 (strain CFT073 / ATCC 700928 / UPEC): malK (Q8FB37; by sequence model); ycjV (Q8FHR3; physiological direction left-to-right; by similarity)
- Escherichia coli O6:K15:H31 (strain 536 / UPEC): malK (Q0TA26; by sequence model); ycjV (Q0TI47; physiological direction left-to-right; by similarity)
- Klebsiella aerogenes (Enterobacter aerogenes): malK (P18813; by sequence model)
- Mannheimia succiniciproducens (strain KCTC 0769BP / MBEL55E): malK (Q65QT6; by sequence model)
- Photobacterium profundum (strain SS9): malK (Q6LK87; by sequence model)
- Photorhabdus laumondii subsp. laumondii (strain DSM 15139 / CIP 105565 / TT01) (Photorhabdus luminescens subsp. laumondii): malK (Q7N986; by sequence model)
- Photorhabdus luminescens (Xenorhabdus luminescens): malK (P41124; by sequence model)
- Salmonella choleraesuis (strain SC-B67): malK (Q57GZ7; by sequence model)
- Salmonella paratyphi A (strain ATCC 9150 / SARB42): malK (Q5PKZ8; by sequence model)
- Salmonella typhi: malK (Q8Z1U0; by sequence model)
- Salmonella typhimurium (strain LT2 / SGSC1412 / ATCC 700720): malK (P19566; by sequence model)
- Shigella flexneri: malK (Q7UBD0; by sequence model)
- Shigella flexneri serotype 5b (strain 8401): malK (Q0SXQ1; by sequence model)
- Shigella sonnei (strain Ss046): malK (Q3YUV0; by sequence model)
- Thermococcus litoralis (strain ATCC 51850 / DSM 5473 / JCM 8560 / NS-C): malK (Q9YGA6)
- Vibrio cholerae serotype O1 (strain ATCC 39315 / El Tor Inaba N16961): malK (Q9KL04; by sequence model)
- Vibrio parahaemolyticus serotype O3:K6 (strain RIMD 2210633): malK (Q87GB5; by sequence model)
- Vibrio vulnificus (strain CMCP6): malK (Q8D3V0; by sequence model)
- Vibrio vulnificus (strain YJ016): malK (Q7MFC4; by sequence model)
- Yersinia pestis: malK (Q8ZAS8; by sequence model)
- Yersinia pestis bv. Antiqua (strain Antiqua): malK (Q1CC21; by sequence model)
- Yersinia pestis bv. Antiqua (strain Nepal516): malK (Q1CNR8; by sequence model)
- Yersinia pseudotuberculosis serotype I (strain IP32953): malK (Q664X5; by sequence model)

Literature: PMID:8437518

Enzyme classification: EC 7.5.2.1, ABC-type maltose transporter
Gene Ontology function: GO:0015423 ABC-type maltose transporter activity
Cross-references: EcoCyc ABC-16-RXN; MetaCyc ABC-16-RXN
Rhea entry RHEA:22132.
